Curated chemical-gene interactions, Comparative Toxicogenomics Database (part 1 of 12)
Organism: Homo sapiens

The compound results in increased expression of protein:
- AACS, AAR2, ABCB6, ABCB8, ABCD1, ABCF1, ABHD10, ABHD14B, ABHD15, ACAA2, ACAD8, ACADS, ACADVL, ACAT2, ACBD3, ACBD5, ACLY, ACOT1, ACOX1, ACOX2, ACP2, ACSL4, ACTB, ACTN1, ACTN4, ACTR10, ACTR2, ACTR3, ACY1, ACYP2, ADA, ADH1B, ADH5, ADI1, ADIPOQ, ADK, AFG3L2, AGPS, AHCY, AHCYL1, AHNAK2, AIDA, AIFM1, AIFM2, AIMP2, AK3, AK4, AKR1A1, AKR1B1, AKR1C1, AKR1C2, AKT2, ALAD, ALDH1A3, ALDH1B1, ALDH1L1, ALDH2, ALDH4A1, ALDH6A1, ALDH7A1, ALDH9A1, ALDOC, ALG1, ALYREF, ANO6, ANXA1, ANXA11, ANXA2, ANXA5, ANXA6, ANXA7, AP1B1, AP1G1, AP1M1, AP2B1, AP2M1, AP3D1, AP3S1, APBB1IP, APEH, APIP, APMAP, APOE, APRT, ARFGAP1, ARFGAP2, ARHGAP1, ARL1, ARL6IP5, ARMCX3, ARPC1A, ARPC2, ASAH1, ASS1, ATAD3A, ATAD3B, ATG3, ATIC, ATL3, ATP1A1, ATP2A2, ATP5F1A, ATP5F1B, ATP5F1C, ATP5PB, ATP5PD, ATP5PO, ATP6V1B2, ATP6V1C1, ATP6V1E1, ATP6V1G1, B4GALT1, BAG2, BAG3, BAG6, BANF1, BASP1, BCAT2, BCKDHB, BCL2L13, BDH1, BLVRA, BLVRB, BRIX1, BSG, BZW1, CA5B, CALM2, CALR, CAMK1, CAMK2D, CAND1, CANX, CAP1, CAPG, CAPN5, CAPZA2, CARS1, CASK, CASP7, CAVIN1, CAVIN2, CBX3, CBX5, CCDC50, CCDC51, CCDC6, CCDC80, CCT2, CCT3 (PMID 34186270)
- CCT4, CCT5, CCT6A, CCT7, CCT8, CD248, CD63, CD99, CDH13, CDK5RAP3, CDV3, CEPT1, CERCAM, CES1, CES2, CHCHD3, CHMP1A, CHMP4A, CHMP5, CHMP6, CKAP4, CKAP5, CKB, CLIC4, CLMN, CLPB, CLPTM1, CLTA, CLTB, CLUH, CMAS, CMBL, CNDP2, CNN3, COG2, COL15A1, COL1A2, COL4A2, COL6A1, COL6A3, COL8A1, COLGALT1, COMMD1, COPA, COPB2, COPG1, COPG2, COPS3, COPS7A, COQ9, CORO1C, CORO7-PAM16, COX20, COX4I1, COX6C, COXFA4, CPQ, CRAT, CRELD1, CRKL, CRTAP, CRYZ, CS, CSDE1, CSK, CSPG4, CSRP1, CSTB, CTBS, CTHRC1, CTNNB1, CTNND1, CTPS1, CTSA, CTSB, CTSD, CTSK, CTTN, CUL2, CUL3, CUTA, CYB5A, CYB5R1, CYBRD1, CYC1, CYFIP1, CYP51A1, CYRIB, D2HGDH, DAD1, DARS2, DBI, DBNL, DBT, DCPH1, DCTD, DCTN1, DCTN3, DDAH1, DDAH2, DDI2, DDOST, DDRGK1, DDX1, DDX18, DDX3Y, DDX42, DECR1, DENR, DERL1, DFFA, DGAT1, DHRS11, DHRS4, DHX9, DLAT, DNAJA1, DNAJC11, DNASE2, DOCK11, DPP7, DPYSL2, DSTN, DYNC1H1, DYNLL1, DYNLL2, EARS2, ECH1, ECHDC1, ECPAS, EEF1A1, EEF1B2, EEF1G, EEF2, EFTUD2, EHD2, EHD4, EIF2B1, EIF2S1, EIF2S2, EIF3C, EIF3E, EIF3I, EIF3K, EIF3M, EIF4A1, EIF4G1, EIF5, EIF6, ELAVL1 (PMID 34186270)
- ELOB, ELOVL5, EMC1, EMC10, EMC4, ENO1, ENO2, EPDR1, EPN1, EPRS1, ERC1, ERGIC3, ERLIN1, ERLIN2, ERP44, ESYT2, ETFB, EXOC2, EXOC8, FABP3, FADS1, FADS2, FAH, FAM114A2, FAP, FAR2, FARSA, FARSB, FBLN2, FDFT1, FDPS, FDXR, FERMT2, FH, FHIP2A, FHL1, FKBP10, FKBP3, FKBP4, FKBP5, FKBP7, FKBP9, FN1, FN3KRP, FSCN1, FSTL1, FTH1, FUBP1, FUNDC2, FUS, G3BP2, G6PD, GAA, GANAB, GAPDH, GAR1, GARS1, GART, GATB, GCDH, GCLM, GCN1, GDI2, GGCT, GGH, GHITM, GIGYF2, GLG1, GLIPR2, GLUD1, GLUL, GMPPA, GNAI2, GNAI3, GNAS, GNB1, GNPDA2, GNS, GOPC, GORASP2, GOT2, GPD1, GPD2, GPS1, GPX7, GRB2, GRHPR, GRSF1, GSR, GSS, GSTK1, GSTM1, GSTM2, GSTO1, GSTP1, GSTT1, GYG2, GYS1, H1-0, H2AZ2, H2BC21, HACL1, HACL2, HADH, HADHA, HADHB, HARS1, HBB, HDGF, HIBADH, HIBCH, HK2, HLA-A, HLA-B, HLA-C, HMGN2, HMGN3, HMGN4, HMOX1, HNRNPA3, HNRNPC, HNRNPH2, HNRNPL, HNRNPM, HNRNPR, HNRNPU, HNRNPUL1, HNRNPUL2, HOOK3, HP1BP3, HSD11B1, HSD17B10, HSD17B4, HSDL2, HSP90AB1, HSP90B1, HSPA1B, HSPA5, HSPA8, HSPA9, HSPB6, HSPE1, HSPG2, HTATSF1, HTRA1, HTT, HUWE1, HYOU1, IARS2, IDH1 (PMID 34186270)
- IDH2, ILK, IMMT, IMPA1, IPO4, IPO5, IPO7, IPO9, IRAG2, ISOC1, ITGA5, ITGB5, ITSN1, IVD, KANK1, KDSR, KHDRBS1, KHSRP, KPNA3, KTN1, KYAT3, L2HGDH, L3HYPDH, LACTB2, LAIR1, LAMA4, LAMB1, LAMB2, LAMC1, LAMTOR3, LANCL1, LANCL2, LARP1, LDHA, LDHB, LEMD2, LGALS3, LGALS3BP, LGMN, LIPE, LMAN2L, LMCD1, LMNA, LMNB1, LNPEP, LONP1, LPIN1, LRPAP1, LRPPRC, LRRC47, LRRC59, LRRFIP1, LTA4H, LTBP1, LUC7L2, LYRM1, LZIC, MAGED2, MAGOH, MAIP1, MALSU1, MAN2C1, MAP1A, MAP1S, MAP2K1, MAP4K4, MAP7D1, MAPK14, MAPK3, MAPRE3, MARCKS, MARCKSL1, MAVS, MBOAT7, MCAM, MCCC1, MCCC2, MCFD2, MDH1, MDH2, MFN2, MGLL, MIA3, MID1IP1, MIF, MINDY1, MKKS, MME, MMUT, MOB1B, MOCS1, MOGS, MRM3, MRPL10, MRPL11, MRPL30, MRPL38, MRPL41, MRPL44, MRPL47, MRPL49, MRPL58, MRPS10, MRPS15, MRPS22, MRPS26, MSMO1, MSN, MTFR1L, MTHFD1, MTIF2, MVD, MVK, MVP, MXRA7, MXRA8, MYADM, MYG1, MYH14, NADK2, NAE1, NAGLU, NAMPT, NANS, NAPA, NAPG, NAV1, NCDN, NDUFA13, NDUFA3, NDUFB10, NDUFB4, NDUFB6, NDUFS1, NDUFS3, NENF, NHLRC2, NHP2, NIBAN1, NID1, NID2, NIF3L1, NIT2, NLN, NME1, NME1-NME2, NOL3, NOLC1, NOMO1, NOMO3 (PMID 34186270)
- NOP58, NPEPL1, NPLOC4, NPM1, NQO2, NRCAM, NSF, NUDT19, NUMA1, NUP93, OGA, OGFR, OLA1, OPLAH, OSBPL9, OSTF1, OXCT1, P3H1, P4HA1, P4HA2, P4HB, PA2G4, PABPC1, PABPC4, PACSIN2, PAFAH1B2, PALM, PALM2AKAP2, PALMD, PAPSS1, PARK7, PARP1, PBXIP1, PCBD1, PCBP2, PCK1, PCYOX1, PCYT1A, PDE12, PDE3B, PDIA3, PDIA4, PDIA6, PDK1, PDLIM1, PDLIM7, PDXDC1, PDXK, PEX14, PEX19, PEX3, PFKP, PFN1, PFN2, PGAM1, PGAM5, PGD, PGK1, PGLS, PGM1, PGP, PGRMC2, PHB1, PHB2, PHF5A, PIGT, PIN4, PIP4K2A, PIP4K2B, PITPNB, PITRM1, PKM, PLA2G4A, PLCD1, PLEKHO2, PLIN3, PLIN4, PLOD1, PLOD3, PLPBP, PML, PMPCA, PMPCB, PMVK, PNPLA2, PNPT1, POLDIP2, PPIB, PPIL1, PPM1A, PPME1, PPP1R12A, PPP2R1A, PPP2R5D, PPP3CA, PRCP, PRDX3, PRDX6, PRKAA1, PRKAR1A, PRKAR2A, PRKCA, PRKCD, PRKCSH, PRKDC, PRNP, PRPF19, PRPS1, PRPSAP2, PRXL2A, PSAT1, PSIP1, PSMA3, PSMA4, PSMA6, PSMB1, PSMB2, PSMB6, PSMB7, PSMC1, PSMC5, PSMC6, PSMD10, PSMD11, PSMD2, PSMD7, PTBP3, PTCD3, PTER, PTPA, PTTG1IP, PWP1, PXDN, PYCR2, PYGB, PYGL, QDPR, QKI, RAB13, RAB18, RAB21, RAB5A, RAB5C, RAB8A, RAB8B, RACK1, RAD23A, RALY, RAN, RAP1GDS1 (PMID 34186270)
- RBBP7, RBM10, RBM14, RBMS1, RBP4, RCN3, RDH10, RDH11, RDH5, REEP6, RETREG3, RFTN1, RHEB, RHOA, RHOG, RIDA, RMDN1, RNF14, ROCK1, RPF2, RPL10A, RPL11, RPL13, RPL13A, RPL14, RPL17, RPL19, RPL21, RPL22, RPL23, RPL23A, RPL24, RPL26, RPL27, RPL27A, RPL28, RPL29, RPL3, RPL30, RPL32, RPL34, RPL35, RPL35A, RPL36A, RPL36AL, RPL37, RPL38, RPL4, RPL5, RPL6, RPL7, RPL7A, RPL8, RPN1, RPS10, RPS11, RPS13, RPS15, RPS15A, RPS16, RPS18, RPS19, RPS2, RPS20, RPS21, RPS24, RPS25, RPS27, RPS27L, RPS28, RPS3, RPS3A, RPS4X, RPS6, RPS7, RPS8, RPS9, RPSA, RRP12, RTCB, S100A11, S100A16, S100A4, SAR1A, SAR1B, SARS1, SCAMP3, SCAMP5, SCD, SCO1, SCP2, SDCBP, SEC23IP, SEC24A, SEC24B, SEC31A, SEC62, SEC63, SELENBP1, SELENOF, SEPTIN2, SEPTIN9, SERBP1, SERINC1, SERPINE2, SERPINH1, SET, SF1, SF3A1, SGSH, SH3D19, SH3GLB1, SH3PXD2A, SHMT1, SHMT2, SHOC2, SKIC2, SLC16A1, SLC16A7, SLC17A5, SLC1A5, SLC25A11, SLC25A22, SLC25A24, SLC27A1, SLC27A3, SLC30A9, SLC35F6, SMAD2, SMU1, SNRNP200, SNRPD2, SNRPG, SNTB1, SNU13, SNX12, SNX2, SNX6, SOD2, SORBS3, SPAG9, SPCS1, SPCS3, SPTLC1, SQOR, SRM, SRP54, SRRM1, SRRM2, SRRT (PMID 34186270)
- SRSF1, SSBP1, SSR1, SSR4, SSRP1, STAT3, STAU1, STRAP, STX8, STXBP1, STXBP3, SUB1, SUCLA2, SUCLG2, SUGT1, SUMF1, SUMO2, SUMO3, SVIL, SYNC, SYNCRIP, SYVN1, TAGLN2, TALDO1, TBCA, TBCB, TBCD, TCEAL3, TCOF1, TCP1, TES, TGFBI, TGM2, THBS1, THOP1, THRAP3, THRSP, THSD4, THUMPD1, TIAL1, TIMM21, TIMM50, TJP2, TK2, TKT, TLN1, TLN2, TMCO1, TMED1, TMED10, TMED4, TMEM109, TMEM119, TMEM120A, TMEM205, TMEM43, TMLHE, TMOD3, TMPO, TMX2, TNC, TNPO1, TNPO2, TNS1, TOMM20, TOR1AIP1, TP53I3, TPM1, TPM2, TPP1, TPT1, TRA2B, TRAP1, TRIM22, TRIM28, TRIOBP, TRNT1, TSG101, TSNAX, TSPO, TST, TTC1, TTC38, TTLL12, TUBA1A, TUBA4A, TUFM, TWF1, TWF2, TXNDC5, TXNRD2, TYMP, U2AF1, U2AF2, UBA5, UBE2M, UBE4A, UBTF, UBXN4, UCHL5, UFC1, UFD1, UGDH, UGP2, UNC45A, UPF1, UQCRFS1, UROD, USP24, UTRN, VAC14, VAMP2, VAPA, VARS1, VASP, VBP1, VCP, VDAC1, VDAC2, VKORC1, VMA12, VPS13C, VPS18, VPS35, VTA1, VTI1B, WARS1, WASHC5, WBP2, WDR1, WDR11, WDR77, WIPI2, XPNPEP1, XPNPEP3, XPO1, XPO7, XRCC5, YAP1, YARS1, YES1, YIF1B, YIPF5, YWHAB, YWHAE, YWHAG, YWHAH, YWHAQ, YWHAZ, ZYX (PMID 34186270)
- CAV1, CDH1, DLST, EGFR, EPS8L2, GFPT1, HMGA2, IDH3G, IMPDH2, LAMTOR1, LYAR, MKI67, MTPAP, PAICS, POLR1C, POLR1G, POLR2C, RAB32, RAB9A, RALA, RAP2B, RAP2C, SCRIB, SHC1 (PMID 31945527)
- ARIH1, ARRDC1, CACNB2, CMPK2, EPS8, GMPS, OAT, PAK1, PCSK6, RANBP9, RNF38, SMAD3, SON, TUBD1, VEGFA (PMID 33181973)
- CDKN2A, ESR1, ESR2, NFE2L2, PPARG, RUNX2, SP7, TP53 (PMID 36565802)
- CDKN1A, CDKN1B, MMP2, VIM (PMID 30292839)
- CCND1, CCNE1, CDH2 (PMID 28808208)
- CXCL8, IL6, TNF (PMID 39004390)
- DNMT1, DNMT3A, DNMT3B (PMID 32105160)
- EIF4EBP1, EZH2 (PMID 39032682)
- FABP4, LPL (PMID 27003841)
- ATF4 (PMID 37944787)
- BAX (PMID 33749030)
- CCND2 (PMID 37717640)
- CCNE2 (PMID 30684532)
- DDIT3 (PMID 38134982)
- GSTA4 (PMID 24793377)
- HSD11B2 (PMID 30352284)
- INSL3 (PMID 28482050)
- KDM2A (PMID 37315367)
- PGR (PMID 34831106)

The compound results in decreased methylation of gene:
- AACS, AARS2, ABCA2, ABCC2, ABCC4, ABCC6, ABCC9, ABCD4, ABHD14A, ABHD2, ABR, ACAN, ACOT7, ACOT8, ACTN2, ADAM28, ADAMTS10, ADAMTS3, ADAMTS4, ADAP1, ADCY9, ADD3, ADD3-AS1, ADGRA1, ADGRL4, ADHFE1, ADIPOR2, ADORA1, ADORA2A-AS1, ADPRH, ADSS1, AFP, AGO2, AGRN, AKAP13, AKAP6, AKT3, ALB, ALKBH8, ALPK3, AMDHD2, ANGPTL6, ANK1, ANKFY1, ANKH, ANKRD19P, ANKRD20A8P, ANKRD33B, ANKRD55, ANOS1, AOAH, AOPEP, AP1M2, AP2A2, APLNR, APOM, AQP4, ARAP1, AREL1, ARFGEF1, ARFGEF3, ARHGAP12, ARHGAP15, ARHGAP17, ARHGAP22, ARHGAP27, ARHGAP32, ARHGEF10, ARHGEF10L, ARHGEF12, ARHGEF19, ARID1B, ARID4B, ARID5B, ARNT2, ARSH, ASIC2, ASTN2, ATP10A, ATP11A, ATP2C1, ATP6AP2, ATP7B, ATP9B, ATRNL1, AUTS2, B3GAT1, BAALC, BAIAP2L1, BANK1, BBS9, BCL2, BCL2L1, BCL2L2-PABPN1, BICD1, BIN1, BLMH, BMPER, BNIP2, BOLA2, BRAF, BRD7, BRSK2, BTBD18, BTBD9, C10orf105, C15orf62, C1QTNF12, C1QTNF7, C1RL, C2CD4B, C2CD4C, C3, FAM194C, C6orf118, CA10, CA5B, CABIN1, CABP2, CACNA1G, CALM2, CALM3, CAMK2B, CAMTA2, CAPN14, CAPN2, CARD11, CARD14, CASP10, CASP2, CASZ1, CATSPER4, CAV1, CBX3, CCBE1, CCDC126, CCDC154, CCDC169-SOHLH2, CCDC3, CCDC73, CCDC91, CCND2, CCNK, CCR10, CCR5, CD163, CD1D, CD300LF, CDC25B, CDH23 (PMID 31601247)
- CDH5, CDH9, CDHR1, CDHR5, CDIN1, CDK11B, CDK5RAP2, CDK8, CDKN1A, CDRT15P1, CDV3, CDX2, CELSR1, CELSR3, CEP55, CEP83, CEP97, CERKL, CFAP107, CFAP144P1, CFB, CGN, CHAT, CHD4, CHD7, CHDH, CHLSN, CHN2, CHODL, CHSY3, CIBAR1, CIBAR1-DT, CIZ1, CLCN5, CLEC4A, CLNK, CLTCL1, CMAHP, CMTM3, CNTN1, CNTN3, CNTNAP2, COBL, COL20A1, COL2A1, COL6A1, COL9A2, COLGALT2, CORO1C, CORO7, COX5A, CPNE8, CPT1A, CRCP, CRHR1, CRIM1, CRYGS, CRYM, CSN1S1, CSTF3, CTBP1, CTDP1, CTDSPL2, CTNND2, CTTNBP2, CTU2, CTXN3, CUX1, CUX2, CWC27, CXCR4, CYB5D1, CYP11B2, CYP2W1, CYP7B1, DACT2, DCDC2, DCHS2, DCPS, DCTN6, DCUN1D2, DDX60, DELE1, DENND2B, DENND5B, DHX40, DIAPH3, DIP2B, DIPK1C, DIPK2B, DLG2, DLGAP2, DLX5, DMRTA2, DNAAF5, DNAH12, DNAJC14, DNASE1L2, DNER, DNMBP, DNMT3A, DOCK11, DOCK2, DOCK9, DPYD, DPYS, DPYSL2, DSE, DYNC1I1, EBF2, EBF3, EDNRA, EFNA5, EHBP1, EIF2B3, EIF3B, EIF4E, ELAVL4, ELOVL7, EMC2, EMX1, EMX2OS, ENG, ENOX1, ENOX2, ENPEP, ENPP2, ENTPD4, EPB41, EPB41L3, EPHA4, EPHB2, ERBIN, ERI3, ESYT3, ETFBKMT, ETNK2, ETV5, EVI5, EVX1, EXPH5, F5, F8, FADS6, FAM107A, FAM149B1, FAM228A, FAM30A, FAM3B, FAM50B (PMID 31601247)
- SACK1E, FANCG, FAT2, FBN1, FBN3, FBXO24, FBXO3, FBXO36, FCAR, FCGBP, FCGRT, FCRL4, FENDRR, FGD5, FGF4, FHIT, FHL1, FHL2, FKRP, FLNC, FLRT3, FN1, FNDC7, FOSL2, FOXB1, FOXD2, FOXO1, FOXP1, FOXP2, FRAS1, FREM3, FRMPD4, FRY, FSTL1, FXYD3, FYN, FZD10, FZD3, FZR1, GAD1, GAL3ST2, GALC, GALNT15, GAS7, GATA1, GATA6, GBGT1, GCSAML, GET4, GFOD1, GIMAP2, GIPC2, GLIS2, GLIS3, GLRA3, GLYATL3, GMDS, GMIP, GOLIM4, GORASP2, GPBP1, GPHN, GPN1, GPR156, GPR162, GPR19, GPR50, GPT, GRAMD4, GRB10, GRID1, GRM1, GRM8, GSDME, GSK3B, GSPT1, GTF2E2, GUCD1, GUCY1A2, GZMK, HAUS6, HAUS7, HAVCR1, HCG4B, HDAC10, HDAC8, HDGFL1, HES5, HIVEP3, HLA-DMA, HLA-DOA, HLA-DRB1, HOXB5, HPCAL1, HPN-AS1, HSPA6, HUNK, IFIT3, IFNA14, IFNL2, IFT172, IFT57, IFT81, IGF2R, IGFBP1, IGFBP7, IGHMBP2, IGLON5, IGSF9B, IKZF1, IKZF2, IL17RD, IL18, IL1R1, IL6R, ILK, ILRUN, INPP5A, INVS, IPO7, IQCE, IQCH, IQSEC1, IQSEC2, ITFG2-AS1, ITGA8, ITGA9, ITPR1, JDP2, JMJD1C, JUP, KAZN, KCNA7, KCNC1, KCNE1, KCNG4, KCNH7, KCNJ6, KCNMB4, KCNQ1, KCNT2, KCTD12, KDM4B, KEAP1, KIAA1549L, KIF1B, KIF7, KIFC1, KIRREL3, KLHDC4 (PMID 31601247)
- KLHL2, KLHL29, KMT2D, KNDC1, KRT72, KSR2, L1CAM, LAMA3, LAMC3, LCE1A, LCE3A, LDHAL6A, LGALS8, LGMN, LHPP, LIMD1, LINC00261, LINC00299, LINC00309, LINC00474, LINC00487, LINC00640, LINC00895, LINC01015, LINC01091, LINC01124, LINC01164, LINC01235, LINC01342, LINC01346, LINC01446, LINC01551, LINC02226, LINC02872, LINC02911, LINGO1, LMAN2, LMBRD1, LOXL1, LPP, LRCH2, LRIT3, LRRC38, LRRC40, LRRC49, LRRC73, LRRC75A, LRRC8B, LRRN4, LTBP1, LUZP1, LYN, LYPD5, LZTS2, MAD1L1, MAML3, MAP3K13, MAP3K7CL, MAPKAP1, MAPKAPK3, MAS1L, MATN2, MBNL2, MCF2L2, MCHR2, MCM2, MDGA2, SAXO6, ME1, MED13L, MEFV, MEGF6, MEIS1, MEX3A, MFSD11, MIPEP, MIR1237, MIR205, MIR331, MIR3659, MIR4251, MIR517B, MIR548AN, MIR548H3, MIR661, MIR9-3HG, MIR99AHG, MLPH, MMP7, MOB1B, MON2, MOS, MRM1, MRPL43, MRPS33, MRTFA, MSC, MSMO1, MT1G, MTHFR, MTMR7, MTNR1A, MTUS1, MYH3, MYO18A, MYOZ1, MYT1L, NAA15, NAA60, NADSYN1, NAGLU, NANOS2, NAV3, NCSTN, NDOR1, NDRG4, NDUFAB1, NDUFS4, NEBL, NECAB1, NECTIN1, NEDD4L, NEK6, NEO1, NF1, NISCH, NKX2-6, NLGN2, NLRP1, NMT1, NOTCH4, NOTUM, NPFFR1, NPLOC4, NR3C2, NR4A1, NRG3, NRK, NRN1, NRXN2, NRXN3, NSMCE2, NSUN4, NT5C1B, NT5C2, NTNG2, NUBPL, NUDT22, NUMB, NUP210 (PMID 31601247)
- NXPH4, OLA1, OPRK1, OR2G2, OR2L13, OR2T1, OR52E8, OR6B2, OSBPL5, OSBPL6, OSBPL8, OTUD4, P4HB, P4HTM, PABPC4, PAG1, PAGE2B, PALM2AKAP2, PALS1, PANTR1, PAPLN, PARN, PARP11, PARP8, PARVB, PAX4, PAX5, PAX6, PAX7, PCDH19, PCSK2, PCSK5, PCTP, PDE10A, PDE4D, PDE6A, PDE6G, PDXK, PELP1, PEX16, PFDN5, PGM5, PHLDB2, PIAS4, PIEZO2, PIGG, PIK3AP1, PIKFYVE, PISD, PITPNM2, PIWIL1, PKNOX2, PLBD1, PLCD1, PLCH1, PLCH2, PLD5, PLEKHG5, PLXND1, PNOC, POLR1HASP, POLR3E, POTEF, POU2F1, POU2F2, POU6F2, PPARGC1A, PPHLN1, PPIG, PPP1R1A, PPP1R42, PPP2R2D, PPT2, PRB4, PRDM10, PRDM14, PRDM16, PRKCH, PRKCZ, PRKD2, PRKN, PRKY, PRR5, PRRC2A, PRSS21, PSMA8, PSMF1, PSMG3, PSTPIP2, PTCH1, PTH1R, PTK2, PTOV1, PTPRS, PTPRU, PTPRZ1, QSOX2, QTGAL, QTRT2, RADIL, RAI1, RAPGEF4, RAPGEF5, RARA, RASGEF1A, RASGEF1B, RASSF3, RBFOX3, RBM19, RBMS3, RCBTB1, REC8, RELN, REPS2, REV1, RFX6, RGPD1, RHOBTB1, RIMS2, RIOX2, RMI2, RNASET2, RNF144A, RNF19B, RNF40, RNPEP, RPAP3, RPF2, RPH3A, RPIA, RPL17, RPP21, RPS18P9, RPS6KA2, RPS6KA4, RRM2B, RSRC1, RUFY1, RUFY4, RUNDC3A, RUNX1, RXFP3, RYR1, S100A6, SALL1, SAMD11, SCAND3, SCFD2, SCN11A, SCUBE1 (PMID 31601247)
- SDK1, SDK2, SEC14L4, SEH1L, SEL1L2, SEMA3C, SEMA4B, SENP3, SERPINA4, SERPINI2, SERTAD2, SETD6, SF1, SFR1, SFT2D1, SGK1, SGMS1, SGMS2, SGSH, SH3GL1, SH3PXD2A, SH3YL1, SHANK2, SHB, SHOX2, SIAH1, SIX6, SKAP1, SKI, SLAIN1, SLC10A7, SLC15A2, SLC25A16, SLC29A1, SLC35F1, SLC38A7, SLC39A11, SLC39A14, SLC44A5, SLC45A4, SLC6A11, SLC6A3, SLC6A6, SLC7A8, SLC8A3, SLC9A2, SLC9A3, SLIT3, SMARCAD1, SMARCC1, SMC6, SMIM14, SMOC2, SMPX, SMYD3, SNTG1, SNTG2, SNX21, SNX32, SNX33, SOX13, SOX6, SP3, SPATA20, SPATA8, SPEN, SPHKAP, SPMIP5, SPOCK1, SPRNP1, SQSTM1, SRL, SRPK3, SSBP3, SSR1, ST6GAL2, STAB2, STARD13, STAU2, STC1, STK24, STK3, STK32A, STK32C, STK39, STN1, STX11, STX5, STXBP3, SWAP70, SYNDIG1, SYNE2, SYT13, SYTL2, TAC1, TAFA2, TAFA5, TBC1D8, TBX15, TBX20, TBX22, TBX3, TBX5, TC2N, TCEANC, TCP11L1, TENM2, TENM3, TENM4, TENT5B, TEX2, TFDP1, TGM6, TINAG, TKTL1, TLX1, TM2D1, TMC2, TMCC2, TMEM117, TMEM120B, TMEM131, TMEM178A, TMEM97, TMPRSS6, TNFRSF1A, TNFRSF8, TNRC18, TOM1L2, TP53BP2, TP73, TPGS1, IFT54, TRIM11, TRIM26, TRIM43, TRNAU1AP, TRPM1, TRPV1, TRPV2, TRRAP, TSHB, TSLP, TSNARE1, TSPAN6, TSPAN9, TTC1, TTC21B, TTC28, TTC33 (PMID 31601247)
- TTYH3, TUBB6, UBAP1, UBE2V2, UBE3A, UBE3C, UBR4, UBXN4, UBXN6, UCHL5, UCN3, ULK2, UPF1, UPK3A, UST, UTRN, VAMP3, VANGL1, VASH2, VAV2, VENTXP7, VEPH1, VPS18, VPS4A, VWA7, WASHC4, WDFY2, WDFY4, WDR25, WDR33, WDR83, WNT10B, WRNIP1, WT1, WWOX, XAF1, XBP1, XKR6, XYLT1, ZC2HC1C, ZC3H13, ZCCHC14, ZFHX3, ZFP57, ZFP64, ZFYVE28, ZKSCAN8P1, ZNF136, ZNF219, ZNF284, ZNF30, ZNF418, ZNF423, ZNF436, ZNF45, ZNF480, ZNF540, ZNF556, ZNF560, ZNF586, ZNF615, ZNF692, ZNF702P, ZNF737, ZNF835, ZPLD1, ZSCAN2, ZSWIM4 (PMID 31601247)
- ANGPT2, BDNF, EGFR, IL10RB, IL12RB1, IL12RB2, IL13RA1, IL15RA, IL21R, IL4, IL4R, IL7, JAK1, JAK2, KITLG, LAMC2, MTOR, NFKB1, NTRK1, PIAS1, SOCS5, STAT1, STAT3, STAT5B, SYK, TP53, YWHAE (PMID 38338858)
- IL23A, IL2RB, IL31RA, NGFR (PMID 38338861)
- IL2RA (PMID 38338859)
- JAK3 (PMID 38338860)

The compound results in increased methylation of gene:
- AAAS, AADACP1, AATF, ACKR3, ACSBG2, ACTR1B, ACTR6, ACVR1C, ADAMTS8, ADAMTS9, ADCYAP1, ADPRHL1, AGTR1, AHNAK, AIFM1, AKR1D1, ALKBH5, ALOXE3, ALPK2, AMOTL1, ANKLE1, ANKS6, ANO3, ANTXR1, AP3D1, AP4S1, APC, APOLD1, APOO, ARHGEF1, ARID3C, ARL13B, ARMC8, ARPP21, ASGR1, ATF3, ATP5MC1, ATP8B3, B4GALNT1, BACE2, BBS12, BBS2, BCO2, BCOR, BCRP2, BEND6, BEST4, BICC1, BRPF3, BRSK1, BTBD16, BTN3A2, C1RL-AS1, C2CD4A, C4orf33, C5orf47, CACNA2D3, CAMK1D, CASC15, CASC8, CASK, CCDC121, CCL2, CCN1, CCN2, CD209, CD83, CDC14B, CDKN2A-AS1, CENPP, CERS1, CFAP210, CFAP46, CFAP61, CHMP3, CHRNA2, CHRNB3, CHST14, CLBA1, CLCN6, CLEC5A, CNTLN, CNTN4, CNTNAP5, COG1, COL15A1, COPB2, CPLX4, CREB5, CRHBP, CSGALNACT2, CTNNA2, CYYR1, DAAM2, DAZAP1, DAZL, DCAF8L2, DCDC1, DCTN1, DCUN1D3, DEPDC1, DGKB, DGKK, DHX9, DIP2C, DLAT, DMD, DNAH6, DNAJC18, DNAJC21, DNAJC6, DPH2, DPPA3, DRAIC, E2F3, EDAR, EEF1D, EHMT1, EIF4E2, EIF4G3, EMSY, ENDOG, ENPP6, ENTREP2, EOGT, EPB41L5, EPS8L2, ETS1, FADS1, FAM114A1, FAM13A, FAM167A, FAM171A2, FAM89A, FAM90A27P, FBLN2, FBN2, FBXO15, FBXO5, FBXW11, FGF14, FGF20, FGGY, FLI1, FLT4, FOXG1, FREM2, FRMD6, FSIP1, FXR1 (PMID 31601247)
- FZD7, GABRA5, GAL3ST3, GALK1, GATAD2A, GATC, GDAP2, GDPD2, GFM1, GHDC, GJB2, GLS, GLYATL2, GNA12, GNA15, GNPTAB, GPC6, GPT2, GPX5, GRHL1, GRIP1, GRXCR1, GTPBP1, GUCA1A, GYG1, H19, HAPLN1, HBE1, HDAC9, HDLBP, HEG1, HIC1, HMX3, HNRNPH3, HNRNPLL, HNRNPUL2, HOXA2, HRH1, HTR5A, IBTK, IL17RA, IP6K2, IPCEF1, IRAG1, IRS1, ITPK1, JAKMIP1-DT, JUND, KCNC2, KCNE5, KCNJ15, KCNMB2, KCNQ5, KIAA1328, KMT5B, KRT26, KRTAP23-1, KRTAP27-1, KY, LAMP3, LARS2, LCA5L, LCMT1, LCT, LIMA1, LINC00305, LINC00570, LINC00607, LINC00882, LINC00927, LINC01305, LINC01512, LINC01588, LINC01692, LINC02346, LINC02774, LINC03043, LMBR1, LMNB1, LONP2, LRIG2, LRIT1, LRRC7, LRRK1, LSAMP, M1AP, MACROD2, MAD2L1, MAN1C1, MANEA, MAP1B, MAP2K5, MC4R, MCTP1, MEIS3, MEOX2, MFHAS1, MGP, MICB, MIR29C, MIR3667HG, MIRLET7BHG, MLN, MPV17, MRAP, MRPS24, MRPS35, MSH2, MSH4, MSH6, MTHFSD, MYH14, MYO5B, MYOZ2, NAA10, NALCN-AS1, NCOA4, NCR1, NELL2, NFAM1, NFATC1, NFKB1, NIPAL3, NLRP8, NMB, NMNAT3, NPDC1, NPL, NPR1, NPR2, NR2F6, NRG1, NTM, ODF2L, OLFM2, OLFM3, OOEP, OR10P1, OR4A16, OR4A5, OR6C76, OR6T1, ORC3, OTULINL, OXR1, PACSIN1, PAGE3, PALM, PARD6G, PARVA (PMID 31601247)
- PASK, PC, PCAT19, PCDHB13, PCDHB3, PCDHB5, PCGF5, PGAP1, PGBD5, PHF21B, PHOX2A, PIK3CD, PIP5KL1, PLA2R1, PLAC1, PLCB1, PLCL1, PLSCR4, PLXNA2, PMPCA, PNKD, POLK, POLR1A, POLR1F, PPDPF, PPP1R13B-DT, PPP1R14A, PRICKLE1, PRKCE, PRKCG, PRPF18, PRRX1, PRSS38, PRTFDC1, PSAT1, PTCH2, RAB3GAP2, RAD17, RALGPS1, RARB, RBM47, RDH12, REG1CP, RETREG1, RGS22, RIMS3, RNF103-CHMP3, RNF24, ROBO2, ROCK2, RPE, RPS12, RPS6KC1, RUFY3, RXRG, SAXO5, SCAP, SCAPER, SCART1, SCOC, SDE2, SFRP2, SH3RF3, SIN3A, SLC11A1, SLC20A2, SLC22A3, SLC24A2, SLC24A3, SLC35D4, SLC46A2, SLC52A3, SLC7A11, SLX4, SNRPN, SOX5, SPAG17, SPARC, SPATA31F1, SPTBN4, SRRM3, SSH2, ST18, STARD3NL, STOX2, STXBP4, SUCLA2, SULF1, SULT1A2, SUV39H1, SYNE1, TASOR2, TBCD, TBR1, TBXAS1, TCAF1, TCF4, TCF7L1, TEKT1, TERT, TEX41, TFEC, TLCD2, TMC1, CDC50A, TMEM89, TMTC1, TNF, TNFRSF11A, TPK1, TRAPPC9, TRHR, TRIM10, TRIO, TRNT1, TRPC1, TRPM8, TTC3P1, TTLL5, TUB, TUT4, TYRP1, UBALD2, UBE3D, UFL1, UNC5D, URB1, USP13, USP47, USP54, VAT1L, VENTXP1, VESTAR, VIRMA, VWA8, VWC2, XKR4, XPNPEP2, YAF2, ZBTB16, ZBTB20, ZFAT, ZFP41, ZFPM2, ZFR2, ZNF234, ZNF28, ZNF366, ZNF470, ZNF518A (PMID 31601247)
- ZNF608, ZNF625, ZNF776, ZSCAN18, ZYG11B (PMID 31601247)

The compound results in increased expression of mRNA:
- ABCD2, ACACB, ACAT2, ACSF2, ACSL5, ACSM5, ADCY1, ADIPOQ, ADIRF, AGT, AKAP19, ALDH1L1, ALKBH8, ANKEF1, ANXA3, APCDD1, APOE, AQP3, AQP7, ASPA, AURKA, BIRC5, BMP2, CCDC180, CCNB1, CD36, CDC20, CDC45, CENPF, CIDEC, CLMN, CRYAB, CYP26B1, CYTL1, DHCR7, DLGAP5, DTX1, EFNA5, FABP3, FABP5, FAM151B, FGF1, FHDC1, FLVCR2, G0S2, GLRB, GPD1, HACD2, HCAR1, HSD11B1, IFIH1, IHO1, INSYN2A, ITGA7, KCNIP2, KLB, LBP, LGALS12, LIPE, LPCAT3, LPIN1, LSM11, MAFB, MESP2, MLXIPL, MRAP, MTARC2, NDRG2, NDUFAF4, NUDT8, OAS1, PCDHGB3, PCK1, PDE1B, PDK4, PECR, PIK3R3, PLCXD1, PLEKHA2, PLIN4, PLPP4, PLXNC1, PPP2R1B, PRKAR2B, PRUNE2, PRXL2A, PTGER3, PTTG1, RARB, RIMKLB, RSPO3, SCD, SCDP1, SDHAF4, SEMA3G, SFR1, SGO2, SLC19A3, SLC29A2, SLC37A2, SLC43A2, SPOCD1, SRGAP3, STARD8, STXBP3, THRSP, TLL1, TM7SF2, TMEM132C, TMEM170B, TMEM176B, TMEM35A, TPI1P2, TPX2, TRIP13, TSHR, TSPAN15, UBE2C, UBL7-DT, UCHL3, UCP2, ULK4, VWF, WNT2B, ZNF117, ZNF501, ZWILCH (PMID 27685785)
- A1BG, ADCY10P1, ARPP21, BRDT, BTK, CA11, CAMK4, CASP4LP, CCER1, CD79A, CFTR, CHRFAM7A, CLDND2, COL5A3, CREB5, DCXR-DT, DOK6, ECM2, FAM41C, FOXD1, GGTA1, GNAT1, GNRH2, IPCEF1, KLHL3, LHX9, LINC00313, LINC01206, LINC01535, LINC02068, LPAR1, LRRN1, MAG, MSN, MTTP, NAV3, NID2, OVOS2P, PARD6G-AS1, PPARGC1A, RAG2, RBM44, SCOC-AS1, SLC2A14, SYN3, TBX18, THBS4, TLL2, TRHDE, TSPAN19, UBA7, VSTM2A (PMID 30616060)
- AIF1L, ANKRD1, AP1M2, BAIAP2L2, BCL11A, C4BPB, CCN2, COL11A1, COX7A1, DNMT3B, DSP, DUSP5, EBP, FGFR3, GPRC5C, GREM1, ID1, ID3, IRX2, JPH1, KISS1, MAMDC2, MAOA, MFAP5, MMP23B, MSANTD2, NPAS1, NPPB, NPR3, NPTX2, NRGN, OLR1, PDPN, PMP22, PRKCH, RBM38, RBP7, RIOK1, RPL29, RPPH1, RPS7, SFTA1P, SKP2, SLC44A2, SMAD4, SOX3, SPA17, SPX, SSR1, TRPC6, WDR77 (PMID 25912373)
- ARLNC1, ATOH1, CLEC4C, CNTN6, DBX2, DLL4, DMP1, FGF8, GAD2, H4C12, HES5, HHIP, IFIT3, IL21R, INSM2, LEFTY1, LHX2, LINC00612, MIR191, MIR3189, MIR3190, NPFFR2, PPIAP3, SCRG1, SLCO1C1, TLR4, XIRP2 (PMID 33476716)
- ACLY, ALDOA, BPGM, CS, DLAT, DLST, ENO1, FH, G6PC1, G6PD, GALM, GPI, GYS1, GYS2, IDH2, IDH3A, OGDH, PGLS, PHKA1, PHKB, PHKG1, PHKG2, PKLR, PRPS2, RPE (PMID 31121516)
- CCDC159, CTNND2, ELAVL3, FAM156A, GNGT1, IFNG, IL17A, INTS6L, LIN28B, MYO15A, NCAM1, NEU4, OVOL1, PTPRN2, SALL2, SOWAHD, SOX11, TBC1D3E, TCF4, VSIG8, VWA5B2, WFDC2, XYLT1, ZNF22 (PMID 34979203)
- AKT1, ALYREF, CCL20, CLPTM1L, CSF3, CXCL1, CXCL3, DUS1L, FN1, GNAS, GSK3A, IL1B, LIF, MPRIP, MYO1B, NFKBIZ, SERPINE1, TIMP1 (PMID 38568856)
- ANO1, DEPTOR, DHRS3, GDPD5, MMP17, MYC, NPPC, NRTN, OLFM1, PEG10, PIM1, SLC7A5, SLC7A5P2, SLCO2A1, TGFA, THBS1 (PMID 34831106)
- BCL2L10, CASP14, CD27, CD40LG, CD70, FASLG, IL10, LTA, NAIP, TNF, TNFRSF1B, TNFRSF25, TNFRSF9, TP53BP2, TP73, TRAF3 (PMID 33312107)
- CDKN1A, CDKN2A, CDKN2D, NANOG, POU5F1, SOX2, TP53 (PMID 36565802)
- CEBPA, FABP4, LPL, PLIN1, PPARG, SREBF1 (PMID 27003841)
- CCNA2, CCND1, CCNE1, CCNE2, E2F1 (PMID 30684532)
- EGFR, MAPK1, MAPK3, MAPK8, MAPK9 (PMID 38301581)
- ATF4, EIF2AK3, ERN1, HSPA5 (PMID 38134982)
- GREB1, MGP, MYB, PGR (PMID 28591870)
- COL1A1, COL1A2 (PMID 35405288)
- CXCL8, TGFB1 (PMID 30292839)
- CYP17A1, STAR (PMID 38966215)
- CYP1A1, GSR (PMID 32244372)
- DNMT1, TET2 (PMID 31601247)
- ESR2, VIM (PMID 37234927)
- NR4A2, PPARD (PMID 33885253)
- ANGPTL4 (PMID 34627044)
- CCN5 (PMID 29389661)
- CCND2 (PMID 37717640)
- CYP19A1 (PMID 30817981)
- DNMT3A (PMID 32105160)
- ESRRG (PMID 32155818)
- EZH2 (PMID 39032682)
- HSD11B2 (PMID 30352284)
- HSD3B2 (PMID 33753083)
- KDM2A (PMID 37315367)
- MMP9 (PMID 34174261)
- NR1H3 (PMID 31778932)
- SOD2 (PMID 32023790)
- TET3 (PMID 37834465)

The compound results in decreased expression of mRNA:
- ADAMTS9-AS2, ADSS1, ARK2C, ATG9B, BPIFB4, CLMB, CA9, CAVIN2, CBS, CCL28, CCN4, CFI, CIART, COL7A1, COXFA4L2, CXCL6, DCHS1, DHRS13, DPT, DPYSL4, ENO2, FAIM2, FER1L4, FRMPD4, GDPD3, GJD3, GLI1, GPR146, HMBOX1, IGFBP3, JAM2, KCNC3, KCNQ1OT1, KLF3-AS1, LEP, LIF, LIN37, LINC02878, MANEAL, MIR210HG, MUC1, NDRG1, NRG1, PDE2A, PDE4C, PFKFB4, PILRB, PPFIA4, PRDM1, PRSS27, PRSS53, PTPRH, RPL3P2, RPL7AP11, SERPINE1, MNMIP1, SLC16A3, SLC22A15, SLC26A10P, SLC2A1, SLC2A5, SLC9B1, SPAG4, SSTR1, STAG3L1, STC1, SYBU, TBX1, TCAF2, TECTA, TFR2, TG, TLL1, TNNT3, TUBBP1, U2AF1L4, UNC13D, VEGFA, VLDLR-AS1, WNT11, YPEL1, ZNF395, ZNF853, ZSCAN12P1 (PMID 27685785)
- A1CF, AATBC, ABCA6, ADAMTS12, ADAMTS18, AGBL2, ALG14, ARHGEF38, ART4, ATP13A4, BACH2, BHLHE41, CADPS, CARMIL2, CCDC169, CFAP210, CHIT1, CIMIP2C, CLMP, CNTNAP5, COL4A3, CPNE6, CWH43, CYP4F2, DGAT2, DNAJB13, DPP6, DPP9, DTL, FCGRT, FEZF1, FREM1, GUSBP3, IGFN1, LAMA2, LDHC, LINC00649, LINC01583, LINC02693, LINC03122, LRRTM2, MAP7D2, NPSR1-AS1, OTOGL, OVCH1, PDGFC, PHACTR1, PHC3, PON1, PSG4, PTBP2, QRICH2, RAB8B, RHOH, RNF152, SAMD3, SH2D6, SLC13A4, SNRPA, SPMIP6, SRSF12, TEKT5, TGFBR3L, TLX1NB, TPRG1, TSNARE1, TSPAN18, VSIG1, WNT5B, ZNF415, ZNF474, ZNF540, ZNF649 (PMID 30616060)
- BCLAF1, C14orf132, C1orf115, CAST, CCL2, CCND2, COL1A2, COL5A1, COL6A3, COLEC12, COXFA4L3, CRABP2, CXCL1, DDIT4, DDX17, GAS1, GBP2, GOLIM4, HOXA5, IGDCC4, INHBE, KCNK1, KRCC1, LAMB1, LGALS3, LOXL4, LRRC17, MXD4, NBPF10, NBPF9, NRP1, NUCKS1, PCOLCE, PDGFRA, RARRES1, RIPOR3, S100A4, SCARNA13, SEMA3C, SERPINF1, SHISA2, SNORA79, SYTL2, TENM3, TNNT2, TXNIP, UBE2L6, UGCG, VASN, WNT5A (PMID 25912373)
- ADGRG3, AHNAK, ANKRD33, ANXA1, BTNL8, C20orf203, CD300A, CDYLP1, CHRND, CLXN, DRD4, DUOX2, ECSCR, FAM153A, FAM153B, HAPLN2, HIF1A-AS2, HTR5BP, IGFBP5, INHA, INHBA, ITGAX, KLK5, KLK6, LINC01249, LINC01814, MAGEA4, MYCT1, MYEOV, MYL3, NCR1, NPPB, OR52L2P, PRR15L, RDH8, SCARA5, SCNN1G, SLC26A1, SSTR3, TRPC6, WHAMMP3 (PMID 33476716)
- AKR1C1, AKR1C2, AKR1C3, ALDH3A1, CDKN1C, ETNK2, FGFBP1, GGT5, H2AC6, IGFL2-AS1, MRPL54, S100A14, S100A8, S100A9, SCNN1B, SELENBP1, SYT8, TM7SF2, TSC22D3 (PMID 38568856)
- AIFM1, CASP1, CASP4, CD40, FAS, GADD45A (PMID 33312107)
- GRIN1, LPO, MTOR, OLIG2, SHANK2, SLC6A4 (PMID 34748853)
- ABCA1, ANGPTL4, FABP4, ICAM1, PCNA (PMID 30352284)
- ALDH1A3, PRICKLE2-AS3, PSCA, SEMA5A, TFPI (PMID 28591870)
- DISC1, GRIN3B, NEUROD2, TNFAIP6, XKR8 (PMID 34979203)
- ERP27, LGR5, PIH1D2, SLC2A12 (PMID 34831106)
- GCK, HK3, PCK1, PRPS1L1 (PMID 31121516)
- KCNJ11, MAFA, MAFB, SNAP25 (PMID 35457000)
- KLF4, TET1 (PMID 37834465)
- CDKN1A (PMID 30684532)
- CYP17A1 (PMID 26751127)
- CYP19A1 (PMID 37944787)
- ESR1 (PMID 37224786)
- MUTYH (PMID 31875995)
- TET2 (PMID 32105160)

The compound affects the expression of protein:
- ABCB10, ABCB8, ABCC1, ABCD3, AHCYL1, AHNAK2, AIMP1, ALG5, ANXA5, ANXA7, ANXA8, APOO, ARL2, ARPC5L, MT-ATP6, ATP6V0D1, ATP6V1B2, BMS1, C1QBP, CAPG, CAT, CCDC90B, CD47, CDC37, CDH3, CHCHD3, CHTOP, CISD2, CLPB, COPB1, COPB2, CORO1B, CPD, CYP51A1, DBN1, DDX6, DHRS7B, DNAJA3, DPYSL3, DST, ECHDC1, ERAL1, ERP44, FAM162A, FIP1L1, FIS1, FTSJ3, FUS, G6PD, GCN1, GFM2, GLB1, GNAQ, GOLGB1, GORASP2, GSTP1, HEXB, HMOX2, HUWE1, INF2, KIF5B, KNOP1, KPNA1, KRT78, L2HGDH, LAMB1, LMAN1, LMO7, LRRC1, LUC7L2, MAD1L1, MAGT1, MAK16, MANF, MAVS, MBLAC2, MECP2, MFF, MGAT1, MGST1, MRPL12, MRPL15, MRPL22, MRPL24, MRPL40, MRPL46, MRPL47, MTDH, MTIF2, MYG1, NDUFA10, NDUFA6, NDUFB11, NDUFB7, NDUFV2, NENF, NIFK, NOL6, NOP16, NSUN2, NUBPL, NUP98, NVL, P3H2, P4HA2, PACSIN3, PAK1IP1, PDCD11, PDPR, PHGDH, PHIP, PIEZO1, PLXNB1, PLXNB2, POP1, PPFIBP1, PPL, PRDX3, PRPF4, PSMC3, PUS1, RAD50, RBBP4, RBM5, RCL1, RCN2, RHOG, RHOT2, RIF1, RMDN3, RPL18A, RPS23, RTKN, SART1, SCARB1, SFXN4, SIL1, SLC1A5, SLC27A3, SLC7A5, SNRPD2, SNW1, SPTLC1, SQLE, SQSTM1, SRSF3, ST13, TAF15, TBL3, FASTKD4 (PMID 31945527)
- TCERG1, TEX264, TMEM109, TOMM40, UBQLN2, UCHL5, VANGL1, VAPA, VARS2, VPS35, VWA8, WARS2, WBP11, WDR5, XPNPEP3, YBX1, YLPM1, ZC3H14, ZC3H18, ZFR (PMID 31945527)

The compound affects the methylation of gene:
- ADARB2, ADGRB3, BTAF1, CAMTA1, CELF4, CFAP298, CLDN11, CLU, CNDP1, COL4A1, DNAJC19, DRC11, EDNRB, FARP1, FBRSL1, FHOD3, GABRG3, GALNT18, HAND2, HLA-DQB2, IGF2BP3, KCNS3, LPCAT1, LRIG1, MACF1, MAPK10, MKX, MME, MOB2, MT1IP, NFKBIZ, NRXN1, NXN, OBI1-AS1, OPCML, PBX1, PCDHA1, PCDHGA1, PDGFRA, PIK3C2G, PPP2R2C, PRAP1, PTK2B, PTPRN2, RAD54B, RNF157, ROBO1, RPTOR, SBNO2, SLC17A4, SORCS1, TBXT, THSD7B, TOX, ZEB2, ZNF502 (PMID 31601247)

The compound results in decreased expression of protein:
- GLRA4, ISYNA1, NFYC, NR5A2, RAB32, SNX32, TMPRSS9, TNIP2, UCHL3 (PMID 33181973)
- AK2, BAK1, CYC1, DIABLO, PCK2, UQCR10 (PMID 31945527)
- BCL2, BDNF, NTRK2 (PMID 33749030)
- CLDN1, TJP1 (PMID 34979203)
- ESR2, GPER1 (PMID 34831106)
- CDH1 (PMID 28808208)
- ESR1 (PMID 31995776)
- PIK3IP1 (PMID 39032682)
- SOD1 (PMID 37944787)
- TET2 (PMID 32105160)

Compound: bisphenol S (MeSH C543008)
